itb 4
Organism: Homo sapiens
Source: HPMR, functional category of intercellular communication
Parent category: receptor

Members (13):
ITGA11, ITGA2B, ITGAE, ITGAL, ITGB1BP1, ITGB2, ITGB3, ITGB4, ITGB5, ITGB6, ITGB7, ITGB8, ITGBL1